Reaction: succinyl-CoA (MNXM1104774) + phenylsuccinate (MNXM1375889) = 3-phenylsuccinyl-CoA (MNXM1375888) + succinate (MNXM25)
Mass and charge balanced.

The same reaction in each source database:
- KEGG: Phenylsuccinate + Succinyl-CoA <=> 3-Phenylsuccinyl-CoA + Succinate
- MetaCyc: succinyl-CoA + phenylsuccinate => 3-phenylsuccinyl-CoA + succinate
- Rhea: phenylsuccinate + succinyl-CoA = 3-phenylsuccinyl-CoA + succinate

Names: succinyl-CoA:3-phenylsuccinate CoA-transferase; phenylsuccinyl-CoA transferase
EC numbers: 2.8.3.28 (phenylsuccinyl-CoA transferase)
Source identifiers: KEGG R12982, MetaCyc RXN-22822, Rhea 69739
MetaNetX MNXR201320
